ZNF7 (zinc finger protein 7)
Signalling relations curated in SPIKE. Organism: Homo sapiens.

- Interacts with: TADA3 (IP) [PMID 16169070]